Pathway figure: Wild-type GBA1 increases the Alpha-synuclein tetramer–monomer ratio, reduces lipid-rich aggregates, and attenuates motor and cognitive deficits in mice
Paper: Wild-type GBA1 increases the α-synuclein tetramer–monomer ratio, reduces lipid-rich aggregates, and attenuates motor and cognitive deficits in mice. Kelly E. Glajch, et al. Proc Natl Acad Sci U S A. 2021 Aug 3;118(31):e2103425118. PMC8346893, F6

Caption: Hypothetical pathway of shifting native αS multimers toward excess monomers and therapeutic approaches against the buildup of lipid-rich and lysosomal foci. Lysosomal dysfunction—by GCase deficiency or other autophagy perturbations—induced by excess αS monomers at membranes, decreases CatB activity (a risk factor of PD penetrance in hu GBA1 carriers that can strip off perilipins), and this, in turn, yields to Plin-stabilized LDs unavailable for cytosolic degradation. The resultant, nutritional stress stimulates the production of new LDs, and their abnormal membrane expansion is detected by CCT-α [as in Gaucher’s Disease neuropathology ()]. The relative abundance of cytosolic LDs retains TFEB in the cytosol (cyt) versus translocation to the nucleus (nucl), critical for lysosomal biogenesis and thereby lipid degradation (, , ). The treatment with an SCD inhibitor (“5b”) likely acts upstream of this vicious cycle by decreasing unsaturated FAs that are typically stored in form of TAGs, the major component of LDs, thereby reducing the abundance of lipidic material. Alternatively, but not mutually exclusive, a relative increase in SFAs (by SCD inhibitor or increased GCase activity) can produce higher-order lipid domains in membranes and thereby create an αS- (and other protein) repellant surface, increasing the solubility of αS monomers that assemble dynamically into physiological αS tetramers and subsequently decrease the vesicle- and lipid-rich aggregates. Finally, certain SFAs can stabilize the helical structure of αS () and thereby the tetramer formation. For additional references of the hypothesized pathway, see Results and Discussion and our previous publication ().
